RPL22P1 (Homo sapiens): relations recorded in Comparative Toxicogenomics Database

RPL22P1 is affected by 2,2',5,5'-tetrachlorobiphenyl [PMID 36804509].